MNXR133201: sphingomyelin phosphodiesterase

Reaction: H(+) + phosphocholine + 1-octadecanoylglycerol = 1-octadecanoyl-sn-glycero-3-phosphocholine + H2O
Mass and charge balanced.
Compounds:
- H(+) (MNXM1; mnx:PROTON), H, charge 1, SMILES [H+]
- phosphocholine (MNXM229; chebi:295975), C5H13NO4P, charge -1, SMILES C[N+](C)(C)CCOP(=O)([O-])[O-]
- 1-octadecanoylglycerol (MNXM730611; chebi:75555), C21H42O4, charge 0, SMILES CCCCCCCCCCCCCCCCCC(=O)OCC(O)CO
- 1-octadecanoyl-sn-glycero-3-phosphocholine (MNXM734086; chebi:73858), C26H54NO7P, charge 0, SMILES CCCCCCCCCCCCCCCCCC(=O)OC[C@@H](O)COP(=O)([O-])OCC[N+](C)(C)C
- H2O (WATER; mnx:WATER), H2O, charge 0, SMILES [H]O[H]
EC numbers: 3.1.4.12 (sphingomyelin phosphodiesterase)

The same reaction in each source database:
- SABIO-RK 7114: H2O + Stearoyllysophosphatidylcholine = Choline phosphate + Monostearin
